PADI2: pathway-derived functional interactions
Reactome functional interaction network. Organism: Homo sapiens.

- PADI2 is acted on by [expression control] EP300.